Gene cluster studied by experiment.
Organism: Barnesiella intestinihominis
Genome: NZ_JH815204, 771118-779371
Loci: HMPREF9448_RS08020-HMPREF9448_RS08030 (HMPREF9448_01639-HMPREF9448_01641-)
Evidence: RNA-seq, qRT-PCR
PMID: 39510934

Genes in order:

HMPREF9448_RS08020, 1-3051 (-): CAZyme, GH85
HMPREF9448_RS08025, 3143-4930 (-): transporter, TC 8.A.46.2.2
HMPREF9448_RS08030, 4952-8254 (-): transporter, TC 1.B.14.6.13

The entry described above is N-glycan degradation locus of Barnesiella intestinihominis (PUL0758).